Equation: (8Z,11Z,14Z,17Z)-eicosatetraenoyl-CoA + 2 Fe(II)-[cytochrome b5] + O2 + 2 H(+) = (5Z,8Z,11Z,14Z,17Z)-eicosapentaenoyl-CoA + 2 Fe(III)-[cytochrome b5] + 2 H2O
Left side:
- (8Z,11Z,14Z,17Z)-eicosatetraenoyl-CoA [(8Z,11Z,14Z,17Z)-icosatetraenoyl-CoA(4−)]: CHEBI:74265; formula C41H62N7O17P3S, charge -4; SMILES CC/C=C\C/C=C\C/C=C\C/C=C\CCCCCCC(=O)SCCNC(=O)CCNC(=O)[C@H](O)C(C)(C)COP(=O)([O-])OP(=O)([O-])OC[C@H]1O[C@@H](n2cnc3c(N)ncnc32)[C@H](O)[C@@H]1OP(=O)([O-])[O-]
- O2 [dioxygen]: CHEBI:15379; formula O2, charge 0; SMILES O=O
- 2 x Fe(II)-[cytochrome b5]: GENERIC:10438; reactive part Fe(2+) (CHEBI:29033)
- 2 x H(+) [hydron]: CHEBI:15378; formula H, charge 1; SMILES [H+]
Right side:
- (5Z,8Z,11Z,14Z,17Z)-eicosapentaenoyl-CoA [(5Z,8Z,11Z,14Z,17Z)-icosapentaenoyl-CoA(4−)]: CHEBI:73862; formula C41H60N7O17P3S, charge -4; SMILES CC/C=C\C/C=C\C/C=C\C/C=C\C/C=C\CCCC(=O)SCCNC(=O)CCNC(=O)[C@H](O)C(C)(C)COP(=O)([O-])OP(=O)([O-])OC[C@H]1O[C@@H](n2cnc3c(N)ncnc32)[C@H](O)[C@@H]1OP(=O)([O-])[O-]
- 2 x Fe(III)-[cytochrome b5]: GENERIC:10439; reactive part Fe(3+) (CHEBI:29034)
- 2 x H2O [water]: CHEBI:15377; formula H2O, charge 0; SMILES O
Reaction SMILES (left to right): CC/C=C\C/C=C\C/C=C\C/C=C\CCCCCCC(=O)SCCNC(=O)CCNC(=O)[C@H](O)C(C)(C)COP(=O)([O-])OP(=O)([O-])OC[C@H]1O[C@@H](N2C=NC3=C2N=CN=C3N)[C@H](O)[C@@H]1OP(=O)([O-])[O-].[Fe+2].[Fe+2].O=O.[H+].[H+]>>CC/C=C\C/C=C\C/C=C\C/C=C\C/C=C\CCCC(=O)SCCNC(=O)CCNC(=O)[C@H](O)C(C)(C)COP(=O)([O-])OP(=O)([O-])OC[C@H]1O[C@@H](N2C=NC3=C2N=CN=C3N)[C@H](O)[C@@H]1OP(=O)([O-])[O-].[Fe+3].[Fe+3].[H]O[H].[H]O[H]
Status: approved, chemically balanced.
Specific form of: (8Z,11Z,14Z,17Z)-eicosatetraenoyl-CoA + AH2 + O2 = (5Z,8Z,11Z,14Z,17Z)-eicosapentaenoyl-CoA + A + 2 H2O (RHEA:36887)

Enzymes curated in Swiss-Prot (8 proteins, 7 organisms):
- Caenorhabditis elegans: fat-4 (G5EG11; physiological direction left-to-right; experimental; PMID:11972048, PMID:26806391)
- Danio rerio (Zebrafish) (Brachydanio rerio): fads2 (Q9DEX7; physiological direction left-to-right; experimental; PMID:11724940)
- Homo sapiens (Human): FADS1 (O60427; physiological direction left-to-right; experimental; PMID:10769175)
- Siganus canaliculatus (White-spotted spinefoot) (Chaetodon canaliculatus): fad1 (B2KKL4; physiological direction left-to-right; experimental; PMID:20826444); fad2 (D8X2C5; physiological direction left-to-right; experimental; PMID:20826444)
- Mus musculus (Mouse): Fads1 (Q920L1; physiological direction left-to-right; by similarity)
- Papio anubis (Olive baboon): FADS1 (A4UVI1; physiological direction left-to-right; curator inference; PMID:22619218)
- Rattus norvegicus (Rat): Fads1 (Q920R3; physiological direction left-to-right; by similarity)

Literature: PMID:16403015, PMID:21193673, PMID:10769175, PMID:10601301

Enzyme classification: EC 1.14.19.44, acyl-CoA (8-3)-desaturase
Gene Ontology function: GO:0062076 acyl-CoA (8-3)-desaturase activity
Cross-references: MetaCyc RXN-13429; KEGG R11060
Rhea entry RHEA:46420.
